Organism: Homo sapiens

Complexes listed under this subunit:
1. [this subunit] x2 [PDB; PDB:3rbn]
2. [this subunit], PMS1, PMS2, MLH3 [KEGG-MEDICUS]
3. Mlh1p/Pms1p complex: [this subunit], PMS1, PMS2 [Compleat; PMID 10570173]
4. Mlh1p/Mlh3p complex: [this subunit], MLH3 [Compleat, ComplexPortal; PMID 14755292, 10570173, 11292842, 38348856]
5. [this subunit]/PMS1: [this subunit], PMS1 [CORUM, Compleat, ComplexPortal, SIGNOR, SPIKE, hu.MAP2; PMID 14755292, 10748105, 11292842, 38348856]
6. [this subunit]/PMS2: [this subunit], PMS2 [CORUM, Compleat, ComplexPortal, SIGNOR, SPIKE; PMID 16873062, 7892206, 10748105, 11292842, 14755292, 10570173, 35189042]

Subunit: MLH1